Automatic matches of the figure's words to Homo sapiens gene names (unchecked): CCN1, ASPH, EGFR, PKD1

Caption: Diagram of signaling pathways that control Notch expression in PC.
Paper: Role of Notch signaling pathway in pancreatic cancer. Jiankun Gao, et al. Am J Cancer Res. 2017;7(2):173-186. PMC5336494, Figure 2
Pathway figure: Diagram of signaling pathways that control Notch expression in PC
